Pathway figure: ICAM-1 engagement modulates sphingomyelinase and ceramide, supporting uptake of drug carriers by the vascular endothelium
Paper: ICAM-1 engagement modulates sphingomyelinase and ceramide, supporting uptake of drug carriers by the vascular endothelium. Daniel Serrano, et al. Arterioscler Thromb Vasc Biol. ;32(5):1178-1185. PMC3331944, F6

Caption: (A) Binding of anti-ICAM carriers to ICAM-1 at cholesterol and SM-rich areas of the EC plasmalemma results in recruitment of NHE1, which then interacts with ICAM-1. (B) Binding of carriers to ICAM-1 also induces redistribution of ASM from intracellular compartments to the EC surface. H+ extrusion by NHE1 at sites of ICAM-1 engagement creates a pH microenvironment optimal for ASM activity, where SM is hydrolyzed to ceramide (Cer). (C) Ceramide induces rearrangement of the actin cytoskeleton, and favors the formation of endothelial engulfment structures and endocytic vesicles at these sites. (D) Uptake of anti-ICAM carriers by cell adhesion molecule- (CAM)-mediated endocytosis occurs.
